Curated chemical-gene interactions, Comparative Toxicogenomics Database
Organism: Mus musculus

The compound results in decreased activity of protein:
- Mmp2 (PMID 15990687)

Interactions in context:
- the compound binds to and results in decreased activity of PTGS2 protein (PMID 12925531)
- the compound inhibits the reaction [Lipopolysaccharides results in increased expression of PTGS2 mRNA] (PMID 19931610)
- [the compound co-treated with Lipopolysaccharides] results in increased secretion of TNF protein (PMID 17328244)

Effects on cell and tissue processes:
- the compound results in increased apoptotic process, in Connective Tissue, Cell Line, Tumor (PMID 15990687)
- the compound inhibits the reaction [[9-cis-retinal results in increased cellular response to high light intensity] which results in increased cell death], in Photoreceptor Cells, Cell Line (PMID 24519941)
- the compound promotes the reaction [INS protein results in increased establishment of protein localization to plasma membrane], in 3T3-L1 Cells (PMID 30591588)
- the compound promotes the reaction [[INS protein results in increased establishment of protein localization to plasma membrane] which affects the localization of SLC2A4 protein], in 3T3-L1 Cells (PMID 30591588)

Compound: Piroxicam (MeSH D010894)
